Und-PP-[beta-D-GlcNAc-(1->4)]-MurNAc-L-Ala-gamma-D-Glu-meso-DAP-D-Ala-D-Lac (cpd45884) in ModelSEED biochemistry

formula C95H151N7O29P2, charge -4, mass 1917.215; SMILES CC(=O)N[C@H]1[C@H](O[C@H]2[C@H](O[C@H](C)C(=O)N[C@@H](C)C(=O)N[C@H](CCC(=O)N[C@@H](CCC[C@@H]([NH3+])C(=O)[O-])C(=O)N[C@H](C)C(=O)O[C@H](C)C(=O)[O-])C(=O)[O-])[C@@H](NC(C)=O)[C@@H](OP(=O)([O-])OP(=O)([O-])OC/C=C(/C)CC/C=C(/C)CC/C=C(/C)CC/C=C(/C)CC/C=C(/C)CC/C=C(/C)CC/C=C(/C)CC/C=C(/C)CC/C=C(\C)CC/C=C(\C)CCC=C(C)C)O[C@@H]2CO)O[C@H](CO)[C@@H](O)[C@@H]1O; InChIKey ZAMJEAJGARJPIW-UDDIYZGTSA-J

Synonyms: ditrans,octacis-undecaprenyldiphospho-[(N-acetyl-beta-D-glucosaminyl)-(1,4)-]-N-acetyl-alpha-D-muramoyl-L-alanyl-gamma-D-glutamyl-meso-2,6-diaminopimeloyl-D-alanyl-D-lactate; lipid II (L. plantarum)

MetaCyc CPD-24848

Formed in:
- UDP-N-acetylglucosamine + Und-PP-MurNAc-L-Ala-gamma-D-Glu-meso-DAP-D-Ala-D-Lac <=> UDP + H+ + Und-PP-[beta-D-GlcNAc-(1->4)]-MurNAc-L-Ala-gamma-D-Glu-meso-DAP-D-Ala-D-Lac (rxn59561)
Consumed in:
- H2O + Und-PP-[beta-D-GlcNAc-(1->4)]-MurNAc-L-Ala-gamma-D-Glu-meso-DAP-D-Ala-D-Lac <=> ditrans,octacis-undecaprenyldiphospho-N-acetyl-(N-acetylglucosaminyl)muramate + L-alanyl-gamma-D-glutamyl-meso-2,6-diaminopimeloyl-D-alanyl-D-lactate (rxn57478)